G protein signaling pathways
Gallus gallus pathway, WikiPathways WP813
This pathway was inferred from Homo sapiens pathway WP35(r20751)] with a 67% conversion rate.
Classified as: G protein mediated signaling pathway

G proteins, short for guanine nucleotide-binding proteins, are a family of proteins involved in second messenger cascades.
G proteins are so called because they function as "molecular switches". They alternate from 'inactive' guanosine diphosphate (GDP) to 'active' guanosine triphosphate (GTP), which is a binding state, and which proceeds to regulate downstream cell processes.

Source: Wikipedia

Interactions:
- (GNAS, GNAL) -> (ADCY3, ADCY5, ADCY4, ADCY6, ADCY2, ADCY9, ADCY1, ADCY8, ADCY7)
- (ADCY3, ADCY5, ADCY4, ADCY6, ADCY2, ADCY9, ADCY1, ADCY8, ADCY7) -> cAMP
- cAMP -> (PRKAR2B, PRKAR1B, PRKAR1A, PRKACB, PRKAR2A (SLC25A20), PRKACA, PRKACG)
- (PRKAR2B, PRKAR1B, PRKAR1A, PRKACB, PRKAR2A (SLC25A20), PRKACA, PRKACG) -> Transcription (dashed line)
- (GNAO1, GNAZ, GNAI1, GNAI3, GNAI2) -| (ADCY3, ADCY5, ADCY4, ADCY6, ADCY2, ADCY9, ADCY1, ADCY8, ADCY7)
- (GNAO1, GNAZ, GNAI1, GNAI3, GNAI2) -> KCNJ3
- (RCJMB04_23b22 (GNAQ), GNA14, GNA11, GNA15) -> PLCB3
- PLCB3 -> DAG (dashed line)
- PLCB3 -> IP3
- PLCB3 -> (RRAS, NRAS, HRAS, KRAS) (dashed line)
- DAG -> (PRKCD, PRKCB, PRKCH, RCJMB04_12k21 (PRKD1), PRKD3, PRKCQ, PRKCE, PRKCG, RCJMB04_5a10 (PRKCA), RCJMB04_16p24 (PRKCI), PRKCZ)
- (PRKCD, PRKCB, PRKCH, RCJMB04_12k21 (PRKD1), PRKD3, PRKCQ, PRKCE, PRKCG, RCJMB04_5a10 (PRKCA), RCJMB04_16p24 (PRKCI), PRKCZ) -> Cell Response (dashed line)
- IP3 -> ITPR1
- ITPR1 -> Ca²⁺
- Ca²⁺ -> (PRKCD, PRKCB, PRKCH, RCJMB04_12k21 (PRKD1), PRKD3, PRKCQ, PRKCE, PRKCG, RCJMB04_5a10 (PRKCA), RCJMB04_16p24 (PRKCI), PRKCZ)
- Ca²⁺ -> (PPP3CC, PPP3CA)
- Ca²⁺ -> CALM1
- (PPP3CC, PPP3CA) -> Transcription (dashed line)
- CALM1 -> Cell Response (dashed line)
- (GNA13, GNA12) -> ARHGEF1
- ARHGEF1 -> RHOA
- RHOA -> SLC9A1 (dashed line)
- SLC9A1 -> Cytoskeletal Changes (dashed line)
- cAMP Phosphodiesterases -| cAMP

Also drawn, without a connecting line: (GNG10, GNG12, GNG11, GNG13, GNGT1, GNGT2, GNG8, GNG7, GNG5, GNG3, GNG4); (AKAP8, AKAP1, AKAP5, AKAP7, AKAP3, AKAP6, AKAP13, AKAP12, AKAP4, AKAP11, AKAP2, AKAP10, AKAP9); (PDE7B, PDE4A, PDE1B, PDE4D, PDE8B, PDE1A, PDE1C, PDE8A, PDE4C, PDE4B, PDE7A); (GNB3, GNB2, GNB5, RCJMB04_6n13 (GNB1))

Genes and proteins (78): PRKAR2B, GNG10, PDE7B, ADCY3, ADCY5, GNG12, GNG11, AKAP8, AKAP1, PRKAR1B, GNAS, PRKCD, GNB3, PDE1B, GNAQ, GNAO1, PDE4D, PRKCB, RRAS, GNA14, AKAP5, GNAZ, PDE8B, NRAS, GNG13, PRKAR1A, GNA11, PRKCH, PPP3CA, GNAI1, CALM1, PRKACB, SLC25A20, GNB5, KCNJ3, AKAP7, GNA13, ADCY6, PDE1A, PDE1C, ADCY2, GNAL, PRKD1, PRKD3, ADCY9, AKAP6, ADCY1, AKAP13, PDE8A, AKAP12, RHOA, GNAI3, AKAP11, GNGT2, PRKCQ, PDE4C, PRKCE, GNG7, GNB1, PRKCA, PRKCI, GNG5, HRAS, PRKCZ, ARHGEF1, AKAP10, ADCY8, ADCY7, PRKACA, PDE4B, KRAS, PDE7A, AKAP9, GNG4, GNA12, ITPR1, SLC9A1, GNAI2

Metabolites: IP3, Ca²⁺, DAG, cAMP

Diagram labels: G12/13; G beta; AKAPs; G gamma; Adenylate Cyclases; Protein Kinase C; Phosphatase 2B; Protein Kinase A
References:
- Stryer L et al. (1986) G proteins: a family of signal transducers. Annu Rev Cell Biol. PMID 3103658
- Neves SR et al. (2002) G protein pathways. Science. PMID 12040175